A drug

Properties:
* Formula: C30H53N3O6
* Exact mass: 551.3934
* Mol weight: 551.76

Efficacy:
* Antihypertensive, Renin inhibitor

Targets:
* REN

Pathways of the targets:
* Renin-angiotensin system (hsa04614)

Metabolism:
* Enzyme: CYP3A4
* Transporter: ABCB1

Class:
* Cardiovascular agent
* DG01925  Renin-angiotensin system inhibitor
* DG01923  Renin inhibitor
* DG03231  Antihypertensive
* DG01923  Renin inhibitor
* Metabolizing enzyme substrate
* DG01633  CYP3A/CYP3A4 substrate
* DG02913  CYP3A4 substrate
* Transporter substrate
* DG01665  ABCB1 substrate

The drug described above: Aliskiren (USAN/INN)
KEGG drug D03208
Also called: Rasilez (TN)

Classification:
* Anatomical Therapeutic Chemical (ATC) classification > C CARDIOVASCULAR SYSTEM > C09 AGENTS ACTING ON THE RENIN-ANGIOTENSIN SYSTEM > C09X OTHER AGENTS ACTING ON THE RENIN-ANGIOTENSIN SYSTEM > C09XA Renin-inhibitors > C09XA02 Aliskiren
* Drug groups > Cardiovascular agent > DG01925  Renin-angiotensin system inhibitor > DG01923  Renin inhibitor > DG00352  Aliskiren
* Drug groups > Cardiovascular agent > DG03231  Antihypertensive > DG01923  Renin inhibitor > DG00352  Aliskiren
* Drug groups > Metabolizing enzyme substrate > DG01633  CYP3A/CYP3A4 substrate > DG02913  CYP3A4 substrate > DG00352  Aliskiren
* Drug groups > Transporter substrate > DG01665  ABCB1 substrate > DG00352  Aliskiren
* Target-based classification of drugs > Peptidases and inhibitors > Aspartic peptidases > Pepsin family > REN
* Drug metabolizing enzymes and transporters [br08309.html] > Drug metabolizing enzymes
* Drug metabolizing enzymes and transporters [br08309.html] > Drug transporters

Comment:
* Treatment of essential hypertension
* ATC code: C09XA02
* Chemical structure group: DG00352
* Product (DG00352): D06412<JP/US>

Cross-references:
* CAS: 173334-57-1
* PubChem: 17397362
* ChEBI: 601027
* PDB-CCD: C41[PDBj]
* LigandBox: D03208
* J-GLOBAL: J1.947.312K
